# forkhead box protein H
KEGG ortholog K09400
Symbol: FOXH

[Functional classification]
* KEGG Orthology (KO) > Brite Hierarchies > Protein families: genetic information processing > Transcription factors
* Transcription factors > Eukaryotic type > Helix-turn-helix > Fork head/winged helix other regulators

[Genes in model organisms]
* Homo sapiens (human): FOXH1
* Mus musculus (house mouse): Foxh1
* Rattus norvegicus (rat): Foxh1
* Danio rerio (zebrafish): foxh1

[References]
* Weisberg E et al. A mouse homologue of FAST-1 transduces TGF beta superfamily signals and is expressed during early embryogenesis. Mech Dev 79:17-27 (1998) doi:10.1016/S0925-4773(98)00160-9
